Pathway: Isoprenoid biosynthesis
Organism: Tanacetum cinerariifolium (Dalmatian daisy) (Chrysanthemum cinerariifolium)

Class: Isoprenoid biosynthesis

Member: Alcohol dehydrogenase 1, gene ADH1, UniProt A0A2I7G3B2, EC 1.1.1.-
  Cofactors: Zn(2+)
  Evidence for the pathway: by similarity
Member: Alcohol dehydrogenase 2, gene ADH2, UniProt A0A2I7G3B3, EC 1.1.1.144, 1.1.1.347, 1.1.1.-
  (R,R)-chrysanthemol + NAD(+) => (1R,3R)-chrysanthemal + NADH + H(+) [RHEA:60668] PMID:29122986
  nerol + NAD(+) => neral + NADH + H(+) [RHEA:60672] PMID:29122986
  (S)-(-)-citronellol + NAD(+) => (S)-(-)-citronellal + NADH + H(+) [RHEA:60676] PMID:29122986
  perillyl alcohol + NAD(+) => perillyl aldehyde + NADH + H(+) [RHEA:10664] PMID:29122986
  (6E)-8-hydroxygeraniol + NAD(+) => (6E)-8-hydroxygeranial + NADH + H(+) [RHEA:58848] PMID:29122986
  (2E)-geraniol + NAD(+) => (2E)-geranial + NADH + H(+) [RHEA:34347] PMID:29122986
  Cofactors: Zn(2+)
  Function: Component of the monoterpenoid pyrethrins biosynthesis; pyrethrins are widely used plant-derived pesticide (PubMed:30468448). Mediates the conversion of trans-chrysanthemol into trans-chrysanthemal (PubMed:29122986).
  Evidence for the pathway: experimental (PMID:29122986)
Member: Aldehyde dehydrogenase 1, gene ALDH1, UniProt A0A2I7G3B0, EC 1.2.1.5, 1.2.1.-
  an aldehyde + NAD(+) + H2O => a carboxylate + NADH + 2 H(+) [RHEA:16185] PMID:29122986
  an aldehyde + NADP(+) + H2O => a carboxylate + NADPH + 2 H(+) [RHEA:11888] PMID:29122986
  octanal + NADP(+) + H2O => octanoate + NADPH + 2 H(+) [RHEA:59904] PMID:29122986
  (1R,3R)-chrysanthemal + NAD(+) + H2O => (1R,3R)-chrysanthemate + NADH + 2 H(+) [RHEA:60708] PMID:29122986
  (1R,3R)-chrysanthemal + NADP(+) + H2O => (1R,3R)-chrysanthemate + NADPH + 2 H(+) [RHEA:60716] PMID:29122986
  (E)-hept-2-enal + NADP(+) + H2O => (E)-hept-2-enoate + NADPH + 2 H(+) [RHEA:60720] PMID:29122986
  dodecanal + NADP(+) + H2O => dodecanoate + NADPH + 2 H(+) [RHEA:60724] PMID:29122986
  citral + NADP(+) + H2O => 3,7-dimethylocta-2,6-dienoate + NADPH + 2 H(+) [RHEA:60728] PMID:29122986
  perillyl aldehyde + NADP(+) + H2O => perillate + NADPH + 2 H(+) [RHEA:60732] PMID:29122986
  (2E,6E)-farnesal + NADP(+) + H2O => (2E,6E)-farnesoate + NADPH + 2 H(+) [RHEA:60736] PMID:29122986
  (S)-(-)-citronellal + NADP(+) + H2O => (S)-(-)-citronellate + NADPH + 2 H(+) [RHEA:60740] PMID:29122986
  Evidence for the pathway: experimental (PMID:29122986)
Member: Bifunctional chrysanthemol synthase, chloroplastic, gene CDS, UniProt P0C565, EC 3.7.1.-, 2.5.1.67
  2 dimethylallyl diphosphate => (R,R)-chrysanthemyl diphosphate + diphosphate [RHEA:14009] PMID:11287653, PMID:25378387
  (R,R)-chrysanthemyl diphosphate + H2O => (R,R)-chrysanthemol + diphosphate [RHEA:60024] PMID:25378387
  (R)-lavandulyl diphosphate + H2O => (R)-lavandulol + diphosphate [RHEA:60696] PMID:25378387
  Cofactors: Mg(2+)
  Location: Plastid, chloroplast
  Evidence for the pathway: experimental (PMID:25378387)
Member: GDSL lipase, gene GLIP, UniProt H6U1I8, EC 3.1.1.-
  (Z,S)-pyrethrolone + (1R,3R)-chrysanthemoyl-CoA => pyrethrin I + CoA [RHEA:60744] PMID:22385412
  (Z,S)-pyrethrolone + (1R,3R)-pyrethroyl-CoA => pyrethrin II + CoA [RHEA:60748] PMID:22385412
  (Z,S)-jasmololone + (1R,3R)-chrysanthemoyl-CoA => jasmolin I + CoA [RHEA:60752] PMID:22385412
  (Z,S)-cinerolone + (1R,3R)-chrysanthemoyl-CoA => cinerin I + CoA [RHEA:60756] PMID:22385412
  (Z,S)-jasmololone + (1R,3R)-pyrethroyl-CoA => jasmolin II + CoA [RHEA:60760] PMID:22385412
  (Z,S)-cinerolone + (1R,3R)-pyrethroyl-CoA => cinerin II + CoA [RHEA:60764] PMID:22385412
  Location: Secreted, extracellular space
  Function: Component of the monoterpenoid pyrethrins biosynthesis; pyrethrins are widely used plant-derived pesticide (PubMed:30468448). Acyltransferase that catalyzes the esterification of terpene acids and lipid alcohol substrates into pyrethrins; mediates the transfer of a chrysanthemoyl moiety from the coenzyme A (CoA) thio-ester chrysanthemoyl CoA to pyrethrolone, and, to a lower extent, to jasmololone and cinerolone thus producing pyrethrins (e.g. pyrethrin type I) (PubMed:22385412). Can also use pyrethroyl CoA as substrate (PubMed:22385412). Also has esterase activity, being able to cleave the ester bond of pyrethrin I, p-nitrophenyl butanoate and p-nitrophenyl octanoate to produce pyrethrolone and p-nitrophenol, respectively (PubMed:22385412).
  Evidence for the pathway: experimental (PMID:22385412)
Member: Lipoxygenase 1, chloroplastic, gene LOX1, UniProt R9WTS6, EC 1.13.11.-
  (9Z,12Z,15Z)-octadecatrienoate + O2 => 13-hydroperoxy-(9Z,11E,15Z)-octadecatrienoate [RHEA:60904] PMID:23893337
  Cofactors: Fe cation
  Location: Plastid, chloroplast
  Evidence for the pathway: experimental (PMID:23893337)
